Curated chemical-gene interactions, Comparative Toxicogenomics Database
Organism: Sus scrofa

The compound results in increased activity of protein:
- ACHE (PMID 3697337)

The compound results in increased expression of protein:
- LRP2 (PMID 15375181)

Compound: Chenodeoxycholic Acid (MeSH D002635)
